CTCF (Homo sapiens): relations recorded in Comparative Toxicogenomics Database
Pathway Commons computed the links between genes from records about chemicals. Many just mean that two genes share a chemical or a treatment in the cited papers.

CTCF controls expression of TERT.
CTCF has its state changed by AQP7 [PMID 11972053, 32406909]; AQP9 [PMID 11972053, 19341753, 32406909]; AS3MT [PMID 28537708, 32406909]; CES1 [PMID 17267411, 18499340]; CTSL [PMID 23968587, 32406909]; GSTO1 [PMID 16930657, 32406909]; PNP [PMID 12928150, 19248796, 32406909]; SLCO1B1 [PMID 16479312, 32406909].
CTCF is affected by 5-aza-2'-deoxycytidine [PMID 17267411]; Arsenic Trioxide [PMID 26046465]; Resveratrol [PMID 23557933]; acrolein [PMID 32699268]; aflatoxin B1 [PMID 27153756]; all-trans-retinoic acid [PMID 16054129]; alpha-pinene [PMID 32699268]; aristolochic acid A [PMID 33212167]; arsenite(3-) [PMID 32406909]; benzo[a]pyrene diol epoxide I [PMID 17944540, 19150397, 20382639]; bisphenol A [PMID 31629898]; caffeine [PMID 35688186]; cobalt dichloride [PMID 19320972]; crocidolite asbestos [PMID 17331233]; formaldehyde [PMID 20655997]; hydralazine [PMID 17183730]; ozone [PMID 32699268, 35430440]; phenol red [PMID 31629898]; ribonucleotide; sodium arsenite [PMID 29175454]; tunicamycin [PMID 22378314]; uranium atom [PMID 15672453]; valproic acid [PMID 17183730, 21427059, 25979313, 29154799]; volatile organic compound [PMID 32699268].
CTCF is in a complex with G3BP1; TERT; TET1; TET2.